Cyp2r1 (MGI:MGI:2449771)
Organism: Mus musculus
Type: Gene Ontology causal activity model

Annotated activities:
- Cyp2r1 acts causally upstream of or within vitamin D metabolic process [PMID 12867411]
- Cyp2r1 has vitamin D 25-hydroxylase activity [PMID 12867411]